Relations between molecules in a Homo sapiens pathway from PathBank.
The pairs below are inferred automatically from reactions and complexes. Any citations are for those, not for the pair itself.

ALDH4A1 catalyses a step that precedes the step catalysed by CPS1, GLUD1, PRODH; OAT [PMID 454616, 1737786, 2088925, 3944130, 6819292, 8621661 and 3 more].
ARG1 catalyses a step that precedes the step catalysed by SLC25A15 [PMID 1008818, 2241902, 2515788, 7649538, 10369256, 12807890 and 3 more].
ASL catalyses a step that precedes the step catalysed by ARG1 [PMID 1008818, 2241902, 2263616, 2515788, 3463959, 6784763 and 5 more]; RARS1 [PMID 2263616, 6784763, 9256435, 16055448]; RARS2 [PMID 6784763].
ASS1 catalyses a step that precedes the step catalysed by ASL [PMID 518841, 2263616, 6766737, 6784763, 9256435, 17496144 and 3 more]; EPRS1.
CPS1 catalyses a step that precedes the step catalysed by OTC [PMID 893420, 3782067, 6249820, 6372096, 7248316, 10347186 and 3 more].
Each of EGLN1, EGLN2, EGLN3, P4HA3 catalyses a step that precedes the step catalysed by PYCR2.
GAMT catalyses a step that precedes the step catalysed by CKB [PMID 2001229, 2324105, 2883200, 2914937, 3034271, 4524644 and 7 more].
GATM catalyses a step that precedes the step catalysed by OAT [PMID 3800397, 6819292]; OTC [PMID 893420, 3782067, 3800397]; RARS1, RARS2.
GLUD1 catalyses a step that precedes the step catalysed by ALDH4A1, CPS1; OAT [PMID 429360, 1737786, 6819292, 9514741, 11903050, 12054821].
GOT1 catalyses a step that precedes the step catalysed by EGLN1, EGLN2, EGLN3, P4HA3.
OAT catalyses a step that precedes the step catalysed by ALDH4A1 [PMID 454616, 2088925, 3944130, 6819292, 8621661, 9514741 and 2 more]; GATM; GLUD1 [PMID 429360, 1737786, 6819292, 9514741, 11903050, 12054821]; OTC [PMID 1737786, 6372096, 6819292, 9514741, 11237854, 12538786].
OTC catalyses a step that precedes the step catalysed by SLC25A15 [PMID 6372096, 10369256, 11237854, 12538786, 12807890, 12948741 and 1 more].
PRODH catalyses a step that precedes the step catalysed by ALDH4A1 [PMID 8621661, 9700195, 10192398].
Each of RARS1, RARS2 catalyses a step that precedes the step catalysed by EPRS1.
SLC25A15 catalyses a step that precedes the step catalysed by ASS1 [PMID 518841, 10369256, 12807890, 12948741, 17496144, 18263583 and 2 more]; GATM [PMID 8547310, 14598172]; OAT [PMID 9514741, 14598172]; OTC [PMID 6372096, 10369256, 11237854, 12538786, 12807890, 12948741 and 1 more].
Each of 1-pyrroline-5-carboxylic acid, 1-pyrroline-3-hydroxy-5-carboxylic acid is consumed under control of ALDH4A1, PRODH.
water is consumed under control of ALDH4A1, CPS1, GLUD1.
S-adenosyl-L-methionine is consumed under control of GAMT [PMID 2001229].
ATP is consumed under control of CPS1, RARS1, RARS2.
glycine is consumed under control of GATM [PMID 8547310].
(N(omega)-L-arginino)succinic acid is consumed under control of ASL.
L-ornithine is consumed under control of GATM, OAT, OTC.
NAD(+) is consumed under control of ALDH4A1, GLUD1.
L-glutamic acid is consumed under control of ALDH4A1, GLUD1, OAT.
Each of ammonia, carbon dioxide is consumed under control of CPS1.
D-proline is consumed under control of DAO [PMID 16141519].
4-hydroxy-L-glutamate(2-) is consumed under control of ALDH4A1, GOT1, PRODH.
guanidinoacetic acid is consumed under control of GAMT [PMID 2001229, 8651275]; GATM [PMID 8547310].
Each of L-citrulline, L-aspartic acid is consumed under control of ASS1.
L-arginine is consumed under control of ARG1, GATM, NOS1, RARS1, RARS2.
NADH is consumed under control of ALDH4A1.
creatine is consumed under control of CKB [PMID 2883200, 3034271].
L-proline is consumed under control of EGLN1, EGLN2, EGLN3, EPRS1, P4HA3, PYCR2; PRODH [PMID 10192398].
L-glutamic 5-semialdehyde is consumed under control of ALDH4A1; OAT [PMID 9514741].
carbamoyl phosphate is consumed under control of OTC.
trans-4-hydroxy-L-proline is consumed under control of DAO, PRODH, PYCR2.
L-4-hydroxyglutamic semialdehyde is consumed under control of PRODH.
oxaloacetic acid is consumed under control of GOT1.
2-oxoglutaric acid is consumed under control of EGLN1, EGLN2, EGLN3, OAT, P4HA3.
1-pyrroline-5-carboxylic acid is used to produce L-glutamic 5-semialdehyde, L-glutamic acid, L-proline, NADH.
water is used to produce 2-oxoglutaric acid, ADP, L-glutamic acid, NADH, ammonia, carbamoyl phosphate, phosphoric acid.
S-adenosyl-L-methionine is used to produce S-adenosyl-L-homocysteine [PMID 1528988, 1594447, 1847521, 1965190, 2001229, 2403362 and 29 more]; creatine [PMID 2001229].
ATP is used to produce ADP, adenosine 5'-monophosphate, carbamoyl phosphate, diphosphate(4-), phosphoric acid.
glycine is used to produce L-ornithine; guanidinoacetic acid [PMID 8547310].
(N(omega)-L-arginino)succinic acid is used to produce L-arginine, fumaric acid.
L-ornithine is used to produce L-arginine, L-citrulline, L-glutamic 5-semialdehyde, L-glutamic acid, glycine.
NAD(+) is used to produce 2-oxoglutaric acid, L-glutamic acid, NADH, ammonia.
L-glutamic acid is used to produce 1-pyrroline-5-carboxylic acid, 2-oxoglutaric acid, L-ornithine, NAD(+), NADH, ammonia, water.
Each of ammonia, carbon dioxide is used to produce ADP, carbamoyl phosphate, phosphoric acid.
D-proline is used to produce 1-pyrroline-2-carboxylic acid, ammonia; hydrogen peroxide [PMID 16141519].
4-hydroxy-L-glutamate(2-) is used to produce 4-hydroxy-2-oxoglutaric acid, L-4-hydroxyglutamic semialdehyde, L-aspartic acid.
guanidinoacetic acid is used to produce glycine [PMID 8547310]; L-arginine; S-adenosyl-L-homocysteine, creatine [PMID 2001229].
Each of L-citrulline, L-aspartic acid is used to produce (N(omega)-L-arginino)succinic acid, adenosine 5'-monophosphate.
L-arginine is used to produce L-ornithine, N(5)-[(hydroxyamino)(imino)methyl]-L-ornithine, adenosine 5'-monophosphate, diphosphate(4-), guanidinoacetic acid, urea; nitric oxide [PMID 10376602, 10376603, 10908731, 11029009, 11029403, 11044445 and 13 more].
NADH is used to produce 1-pyrroline-5-carboxylic acid, NAD(+), water.
creatine is used to produce N-phosphocreatine.
L-proline is used to produce 1-pyrroline-5-carboxylic acid, D-proline, succinic acid; adenosine 5'-monophosphate [PMID 911815, 1874447, 1998498, 2176490, 2785919, 3170595 and 23 more]; trans-4-hydroxy-L-proline [PMID 2543975, 3034602, 12714038].
L-glutamic 5-semialdehyde is used to produce 1-pyrroline-5-carboxylic acid, 2-oxoglutaric acid, L-glutamic acid, L-ornithine.
carbamoyl phosphate is used to produce L-citrulline.
trans-4-hydroxy-L-proline is used to produce 1-pyrroline-3-hydroxy-5-carboxylic acid, 4-hydroxy-1-pyrroline-2-carboxylic acid, ammonia, hydrogen peroxide.
1-pyrroline-3-hydroxy-5-carboxylic acid is used to produce 4-hydroxy-L-glutamate(2-), L-4-hydroxyglutamic semialdehyde, trans-4-hydroxy-L-proline.
L-4-hydroxyglutamic semialdehyde is used to produce 1-pyrroline-3-hydroxy-5-carboxylic acid, 4-hydroxy-L-glutamate(2-).
oxaloacetic acid is used to produce 4-hydroxy-2-oxoglutaric acid, L-aspartic acid.
2-oxoglutaric acid is used to produce L-glutamic 5-semialdehyde, L-glutamic acid, succinic acid, trans-4-hydroxy-L-proline.
ALDH4A1 controls production of 1-pyrroline-5-carboxylic acid, 4-hydroxy-L-glutamate(2-), L-glutamic acid, NAD(+), NADH, water; L-4-hydroxyglutamic semialdehyde [PMID 15849464].
ARG1 controls production of L-ornithine; urea [PMID 1008818, 2241902, 2515788, 7649538, 16141327].
ASL controls production of L-arginine, fumaric acid.
ASS1 controls production of (N(omega)-L-arginino)succinic acid, adenosine 5'-monophosphate.
CKB controls production of N-phosphocreatine.
CPS1 controls production of ADP, carbamoyl phosphate, phosphoric acid.
DAO controls production of 1-pyrroline-2-carboxylic acid, 4-hydroxy-1-pyrroline-2-carboxylic acid, ammonia; hydrogen peroxide [PMID 8103425, 9153402, 16141519, 16616139, 17088322].
Each of EGLN1, EGLN2, EGLN3, P4HA3 controls production of succinic acid, trans-4-hydroxy-L-proline.
EPRS1 controls production of adenosine 5'-monophosphate.
GAMT controls production of S-adenosyl-L-homocysteine, creatine [PMID 2001229].
GATM controls production of glycine [PMID 8547310]; L-arginine, L-ornithine; guanidinoacetic acid [PMID 8547310, 9148748, 9218780, 11555793].
GLUD1 controls production of 2-oxoglutaric acid, NADH, ammonia.
GOT1 controls production of 4-hydroxy-2-oxoglutaric acid, L-aspartic acid.
NOS1 controls production of nitric oxide [PMID 7526779, 8782602, 8879752, 9173876, 10206825, 10956627 and 8 more]; N(5)-[(hydroxyamino)(imino)methyl]-L-ornithine.
OAT controls production of 2-oxoglutaric acid, L-glutamic acid, L-ornithine; L-glutamic 5-semialdehyde [PMID 9514741].
OTC controls production of L-citrulline [PMID 6372096, 12538786].
PRODH controls production of 1-pyrroline-3-hydroxy-5-carboxylic acid, 1-pyrroline-5-carboxylic acid, 4-hydroxy-L-glutamate(2-), L-4-hydroxyglutamic semialdehyde, L-proline, trans-4-hydroxy-L-proline.
PYCR2 controls production of 1-pyrroline-3-hydroxy-5-carboxylic acid, 1-pyrroline-5-carboxylic acid.
Each of RARS1, RARS2 controls production of adenosine 5'-monophosphate, diphosphate(4-).
1-pyrroline-5-carboxylic acid reacts with NAD(+), water.
water reacts with ATP, L-glutamic acid, NAD(+), ammonia; carbon dioxide [PMID 7011879, 7574487, 7672338, 10677517, 10938543, 11101628 and 10 more].
S-adenosyl-L-methionine reacts with guanidinoacetic acid [PMID 2001229].
ATP reacts with L-arginine, ammonia, carbon dioxide.
glycine reacts with L-arginine.
L-ornithine reacts with 2-oxoglutaric acid, carbamoyl phosphate, guanidinoacetic acid.
NAD(+) reacts with L-glutamic acid.
L-glutamic acid reacts with L-glutamic 5-semialdehyde, NADH.
ammonia reacts with carbon dioxide.
4-hydroxy-L-glutamate(2-) reacts with oxaloacetic acid.
L-citrulline reacts with L-aspartic acid.
L-proline reacts with 2-oxoglutaric acid.
SLC25A15 controls transport of the chemical L-ornithine; L-citrulline [PMID 14598172].

Genes (24): ALDH4A1, ARG1, ASL, ASS1, CKB, CPS1, DAO, EGLN1, EGLN2, EGLN3, EPRS1, GAMT, GATM, GLUD1, GOT1, NOS1, OAT, OTC, P4HA3, PRODH, PYCR2, RARS1, RARS2, SLC25A15
Small molecules (42): (N(omega)-L-arginino)succinic acid; 1-pyrroline-2-carboxylic acid; 1-pyrroline-3-hydroxy-5-carboxylic acid; 1-pyrroline-5-carboxylic acid; 2-oxoglutaric acid; 4-hydroxy-1-pyrroline-2-carboxylic acid; 4-hydroxy-2-oxoglutaric acid; 4-hydroxy-L-glutamate(2-); ADP; ATP; D-proline; L-4-hydroxyglutamic semialdehyde; L-arginine; L-aspartic acid; L-citrulline; L-glutamic 5-semialdehyde; L-glutamic acid; L-ornithine; L-proline; N(5)-[(hydroxyamino)(imino)methyl]-L-ornithine; N-phosphocreatine; NAD(+); NADH; S-adenosyl-L-homocysteine; S-adenosyl-L-methionine; adenosine 5'-monophosphate; ammonia; carbamoyl phosphate; carbon dioxide; creatine; diphosphate(4-); fumaric acid; glycine; guanidinoacetic acid; hydrogen peroxide; nitric oxide; oxaloacetic acid; phosphoric acid; succinic acid; trans-4-hydroxy-L-proline; urea; water

Pathway: Hyperprolinemia Type II